Trifluralin
Rodentia, Comparative Toxicogenomics Database, MeSH D014274

Interactions in context:
- Trifluralin binds to and results in increased activity of NR1I2 protein (PMID 16054614)
